Reaction: 3'-Phosphoadenylyl sulfate + 2-Aminoacrylate <-> Adenosine 3',5'-bisphosphate + L-Cysteate (SABIO-RK)